petrosaspongiolide m
Mus musculus, Comparative Toxicogenomics Database, MeSH C118309

Interactions in context:
- petrosaspongiolide m inhibits the reaction [Zymosan results in increased expression of IL1B protein] (PMID 12628480)
- petrosaspongiolide m inhibits the reaction [Zymosan results in increased degradation of NFKBIA protein] (PMID 12628480)
- petrosaspongiolide m inhibits the reaction [Zymosan results in increased phosphorylation of NFKBIA protein] (PMID 12628480)
- petrosaspongiolide m inhibits the reaction [Zymosan results in increased expression of NOS2 protein] (PMID 12628480)
- petrosaspongiolide m inhibits the reaction [Zymosan results in increased expression of PTGS2 protein] (PMID 12628480)
- petrosaspongiolide m inhibits the reaction [Zymosan affects the localization of RELA protein] (PMID 12628480)
- petrosaspongiolide m inhibits the reaction [Zymosan results in increased expression of TNF mRNA] (PMID 12628480)
- petrosaspongiolide m inhibits the reaction [Zymosan results in increased secretion of TNF protein] (PMID 12628480)
